Equation: 5-hydroxymethyluracil + 2-oxoglutarate + O2 = 5-formyluracil + succinate + CO2 + H2O
Left side:
- 5-hydroxymethyluracil: CHEBI:16964; formula C5H6N2O3, charge 0; SMILES O=c1[nH]cc(CO)c(=O)[nH]1
- 2-oxoglutarate [2-oxoglutarate(2−)]: CHEBI:16810; formula C5H4O5, charge -2; SMILES O=C([O-])CCC(=O)C(=O)[O-]
- O2 [dioxygen]: CHEBI:15379; formula O2, charge 0; SMILES O=O
Right side:
- 5-formyluracil: CHEBI:80961; formula C5H4N2O3, charge 0
- succinate [succinate(2−)]: CHEBI:30031; formula C4H4O4, charge -2; SMILES O=C([O-])CCC(=O)[O-]
- CO2 [carbon dioxide]: CHEBI:16526; formula CO2, charge 0; SMILES O=C=O
- H2O [water]: CHEBI:15377; formula H2O, charge 0; SMILES O
Status: approved, chemically balanced.

Literature: PMID:15794921, PMID:11946494, PMID:4274083, PMID:6684117, PMID:8268181

Enzyme classification: EC 1.14.11.6, thymine dioxygenase
Cross-references: KEGG R08610
Comment: RHEA:86943 part of RHEA:87019
Rhea entry RHEA:86943.
